Hayer2005_AMPAR_traff_model1 (BioModels MODEL9086518048) (part 3 of 7)

Publication: PMID 16110334

73. CaMKII_slash_actCaMKII_minus_PSD_slash_CaMKII_sbo_1_sbc__2: CaMKII_slash_actCaMKII_minus_PSD_slash_CaMKII_sbo_1_sbc__slash_CaMKII_sbo_1_sbc__cplx [geometry_sbo_1_sbc_] => AMPAR_memb_slash_A831_star__B845_star_ [geometry_sbo_1_sbc_] + CaMKII_slash_actCaMKII_minus_PSD [geometry_sbo_1_sbc_]
   rate = k3 * CaMKII_slash_actCaMKII_minus_PSD_slash_CaMKII_sbo_1_sbc__slash_CaMKII_sbo_1_sbc__cplx
   with k3 = 5e-18 litre second^-1
74. CaMKII_slash_actCaMKII_minus_PSD_slash_CaMKII_sbo_2_sbc__1: AMPAR_memb_slash_A845_star__B [geometry_sbo_1_sbc_] + CaMKII_slash_actCaMKII_minus_PSD [geometry_sbo_1_sbc_] <=> CaMKII_slash_actCaMKII_minus_PSD_slash_CaMKII_sbo_2_sbc__slash_CaMKII_sbo_2_sbc__cplx [geometry_sbo_1_sbc_]
   rate = k1 * AMPAR_memb_slash_A845_star__B * CaMKII_slash_actCaMKII_minus_PSD - k2 * CaMKII_slash_actCaMKII_minus_PSD_slash_CaMKII_sbo_2_sbc__slash_CaMKII_sbo_2_sbc__cplx
   with k1 = 2.77776e-19 litre^2 10^-6 mole^-1 second^-1, k2 = 2e-17 litre second^-1
75. CaMKII_slash_actCaMKII_minus_PSD_slash_CaMKII_sbo_2_sbc__2: CaMKII_slash_actCaMKII_minus_PSD_slash_CaMKII_sbo_2_sbc__slash_CaMKII_sbo_2_sbc__cplx [geometry_sbo_1_sbc_] => AMPAR_memb_slash_A831_star_845_star__B [geometry_sbo_1_sbc_] + CaMKII_slash_actCaMKII_minus_PSD [geometry_sbo_1_sbc_]
   rate = k3 * CaMKII_slash_actCaMKII_minus_PSD_slash_CaMKII_sbo_2_sbc__slash_CaMKII_sbo_2_sbc__cplx
   with k3 = 5e-18 litre second^-1
76. CaMKII_slash_actCaMKII_minus_PSD_slash_CaMKII_sbo_3_sbc__1: AMPAR_memb_slash_A_B [geometry_sbo_1_sbc_] + CaMKII_slash_actCaMKII_minus_PSD [geometry_sbo_1_sbc_] <=> CaMKII_slash_actCaMKII_minus_PSD_slash_CaMKII_sbo_3_sbc__slash_CaMKII_sbo_3_sbc__cplx [geometry_sbo_1_sbc_]
   rate = k1 * AMPAR_memb_slash_A_B * CaMKII_slash_actCaMKII_minus_PSD - k2 * CaMKII_slash_actCaMKII_minus_PSD_slash_CaMKII_sbo_3_sbc__slash_CaMKII_sbo_3_sbc__cplx
   with k1 = 2.77776e-19 litre^2 10^-6 mole^-1 second^-1, k2 = 2e-17 litre second^-1
77. CaMKII_slash_actCaMKII_minus_PSD_slash_CaMKII_sbo_3_sbc__2: CaMKII_slash_actCaMKII_minus_PSD_slash_CaMKII_sbo_3_sbc__slash_CaMKII_sbo_3_sbc__cplx [geometry_sbo_1_sbc_] => AMPAR_memb_slash_A831_star__B [geometry_sbo_1_sbc_] + CaMKII_slash_actCaMKII_minus_PSD [geometry_sbo_1_sbc_]
   rate = k3 * CaMKII_slash_actCaMKII_minus_PSD_slash_CaMKII_sbo_3_sbc__slash_CaMKII_sbo_3_sbc__cplx
   with k3 = 5e-18 litre second^-1
78. CaMKII_slash_actCaMKII_minus_PSD_slash_CaMKII_sbo_4_sbc__1: AMPAR_memb_slash_A845_star__B845_star_ [geometry_sbo_1_sbc_] + CaMKII_slash_actCaMKII_minus_PSD [geometry_sbo_1_sbc_] <=> CaMKII_slash_actCaMKII_minus_PSD_slash_CaMKII_sbo_4_sbc__slash_CaMKII_sbo_4_sbc__cplx [geometry_sbo_1_sbc_]
   rate = k1 * AMPAR_memb_slash_A845_star__B845_star_ * CaMKII_slash_actCaMKII_minus_PSD - k2 * CaMKII_slash_actCaMKII_minus_PSD_slash_CaMKII_sbo_4_sbc__slash_CaMKII_sbo_4_sbc__cplx
   with k1 = 2.77776e-19 litre^2 10^-6 mole^-1 second^-1, k2 = 2e-17 litre second^-1
79. CaMKII_slash_actCaMKII_minus_PSD_slash_CaMKII_sbo_4_sbc__2: CaMKII_slash_actCaMKII_minus_PSD_slash_CaMKII_sbo_4_sbc__slash_CaMKII_sbo_4_sbc__cplx [geometry_sbo_1_sbc_] => AMPAR_memb_slash_A845_star__B831_star_845_star_ [geometry_sbo_1_sbc_] + CaMKII_slash_actCaMKII_minus_PSD [geometry_sbo_1_sbc_]
   rate = k3 * CaMKII_slash_actCaMKII_minus_PSD_slash_CaMKII_sbo_4_sbc__slash_CaMKII_sbo_4_sbc__cplx
   with k3 = 5e-18 litre second^-1
80. CaMKII_slash_actCaMKII_minus_PSD_slash_CaMKII_sbo_5_sbc__1: AMPAR_memb_slash_A_B845_star_ [geometry_sbo_1_sbc_] + CaMKII_slash_actCaMKII_minus_PSD [geometry_sbo_1_sbc_] <=> CaMKII_slash_actCaMKII_minus_PSD_slash_CaMKII_sbo_5_sbc__slash_CaMKII_sbo_5_sbc__cplx [geometry_sbo_1_sbc_]
   rate = k1 * AMPAR_memb_slash_A_B845_star_ * CaMKII_slash_actCaMKII_minus_PSD - k2 * CaMKII_slash_actCaMKII_minus_PSD_slash_CaMKII_sbo_5_sbc__slash_CaMKII_sbo_5_sbc__cplx
   with k1 = 2.77776e-19 litre^2 10^-6 mole^-1 second^-1, k2 = 2e-17 litre second^-1
81. CaMKII_slash_actCaMKII_minus_PSD_slash_CaMKII_sbo_5_sbc__2: CaMKII_slash_actCaMKII_minus_PSD_slash_CaMKII_sbo_5_sbc__slash_CaMKII_sbo_5_sbc__cplx [geometry_sbo_1_sbc_] => AMPAR_memb_slash_A_B831_star_845_star_ [geometry_sbo_1_sbc_] + CaMKII_slash_actCaMKII_minus_PSD [geometry_sbo_1_sbc_]
   rate = k3 * CaMKII_slash_actCaMKII_minus_PSD_slash_CaMKII_sbo_5_sbc__slash_CaMKII_sbo_5_sbc__cplx
   with k3 = 5e-18 litre second^-1
82. CaMKII_slash_actCaMKII_minus_PSD_slash_CaMKII_sbo_6_sbc__1: AMPAR_memb_slash_A845_star__B [geometry_sbo_1_sbc_] + CaMKII_slash_actCaMKII_minus_PSD [geometry_sbo_1_sbc_] <=> CaMKII_slash_actCaMKII_minus_PSD_slash_CaMKII_sbo_6_sbc__slash_CaMKII_sbo_6_sbc__cplx [geometry_sbo_1_sbc_]
   rate = k1 * AMPAR_memb_slash_A845_star__B * CaMKII_slash_actCaMKII_minus_PSD - k2 * CaMKII_slash_actCaMKII_minus_PSD_slash_CaMKII_sbo_6_sbc__slash_CaMKII_sbo_6_sbc__cplx
   with k1 = 2.77776e-19 litre^2 10^-6 mole^-1 second^-1, k2 = 2e-17 litre second^-1
83. CaMKII_slash_actCaMKII_minus_PSD_slash_CaMKII_sbo_6_sbc__2: CaMKII_slash_actCaMKII_minus_PSD_slash_CaMKII_sbo_6_sbc__slash_CaMKII_sbo_6_sbc__cplx [geometry_sbo_1_sbc_] => AMPAR_memb_slash_A845_star__B831_star_ [geometry_sbo_1_sbc_] + CaMKII_slash_actCaMKII_minus_PSD [geometry_sbo_1_sbc_]
   rate = k3 * CaMKII_slash_actCaMKII_minus_PSD_slash_CaMKII_sbo_6_sbc__slash_CaMKII_sbo_6_sbc__cplx
   with k3 = 5e-18 litre second^-1
84. CaMKII_slash_actCaMKII_minus_PSD_slash_CaMKII_sbo_7_sbc__1: AMPAR_memb_slash_A_B [geometry_sbo_1_sbc_] + CaMKII_slash_actCaMKII_minus_PSD [geometry_sbo_1_sbc_] <=> CaMKII_slash_actCaMKII_minus_PSD_slash_CaMKII_sbo_7_sbc__slash_CaMKII_sbo_7_sbc__cplx [geometry_sbo_1_sbc_]
   rate = k1 * AMPAR_memb_slash_A_B * CaMKII_slash_actCaMKII_minus_PSD - k2 * CaMKII_slash_actCaMKII_minus_PSD_slash_CaMKII_sbo_7_sbc__slash_CaMKII_sbo_7_sbc__cplx
   with k1 = 2.77776e-19 litre^2 10^-6 mole^-1 second^-1, k2 = 2e-17 litre second^-1
85. CaMKII_slash_actCaMKII_minus_PSD_slash_CaMKII_sbo_7_sbc__2: CaMKII_slash_actCaMKII_minus_PSD_slash_CaMKII_sbo_7_sbc__slash_CaMKII_sbo_7_sbc__cplx [geometry_sbo_1_sbc_] => AMPAR_memb_slash_A_B831_star_ [geometry_sbo_1_sbc_] + CaMKII_slash_actCaMKII_minus_PSD [geometry_sbo_1_sbc_]
   rate = k3 * CaMKII_slash_actCaMKII_minus_PSD_slash_CaMKII_sbo_7_sbc__slash_CaMKII_sbo_7_sbc__cplx
   with k3 = 5e-18 litre second^-1
86. CaMKII_slash_actCaMKII_minus_PSD_slash_CaMKII_sbo_8_sbc__1: AMPAR_memb_slash_A845_star__B831_star_845_star_ [geometry_sbo_1_sbc_] + CaMKII_slash_actCaMKII_minus_PSD [geometry_sbo_1_sbc_] <=> CaMKII_slash_actCaMKII_minus_PSD_slash_CaMKII_sbo_8_sbc__slash_CaMKII_sbo_8_sbc__cplx [geometry_sbo_1_sbc_]
   rate = k1 * AMPAR_memb_slash_A845_star__B831_star_845_star_ * CaMKII_slash_actCaMKII_minus_PSD - k2 * CaMKII_slash_actCaMKII_minus_PSD_slash_CaMKII_sbo_8_sbc__slash_CaMKII_sbo_8_sbc__cplx
   with k1 = 2.77776e-19 litre^2 10^-6 mole^-1 second^-1, k2 = 2e-17 litre second^-1
87. CaMKII_slash_actCaMKII_minus_PSD_slash_CaMKII_sbo_8_sbc__2: CaMKII_slash_actCaMKII_minus_PSD_slash_CaMKII_sbo_8_sbc__slash_CaMKII_sbo_8_sbc__cplx [geometry_sbo_1_sbc_] => AMPAR_memb_slash_A835_star_845_star__B835_star_845_star_ [geometry_sbo_1_sbc_] + CaMKII_slash_actCaMKII_minus_PSD [geometry_sbo_1_sbc_]
   rate = k3 * CaMKII_slash_actCaMKII_minus_PSD_slash_CaMKII_sbo_8_sbc__slash_CaMKII_sbo_8_sbc__cplx
   with k3 = 5e-18 litre second^-1
88. CaMKII_slash_actCaMKII_minus_PSD_slash_CaMKII_sbo_9_sbc__1: AMPAR_memb_slash_A_B831_star_845_star_ [geometry_sbo_1_sbc_] + CaMKII_slash_actCaMKII_minus_PSD [geometry_sbo_1_sbc_] <=> CaMKII_slash_actCaMKII_minus_PSD_slash_CaMKII_sbo_9_sbc__slash_CaMKII_sbo_9_sbc__cplx [geometry_sbo_1_sbc_]
   rate = k1 * AMPAR_memb_slash_A_B831_star_845_star_ * CaMKII_slash_actCaMKII_minus_PSD - k2 * CaMKII_slash_actCaMKII_minus_PSD_slash_CaMKII_sbo_9_sbc__slash_CaMKII_sbo_9_sbc__cplx
   with k1 = 2.77776e-19 litre^2 10^-6 mole^-1 second^-1, k2 = 2e-17 litre second^-1
89. CaMKII_slash_actCaMKII_minus_PSD_slash_CaMKII_sbo_9_sbc__2: CaMKII_slash_actCaMKII_minus_PSD_slash_CaMKII_sbo_9_sbc__slash_CaMKII_sbo_9_sbc__cplx [geometry_sbo_1_sbc_] => AMPAR_memb_slash_A831_star__B831_star_845_star_ [geometry_sbo_1_sbc_] + CaMKII_slash_actCaMKII_minus_PSD [geometry_sbo_1_sbc_]
   rate = k3 * CaMKII_slash_actCaMKII_minus_PSD_slash_CaMKII_sbo_9_sbc__slash_CaMKII_sbo_9_sbc__cplx
   with k3 = 5e-18 litre second^-1
90. CaMKII_slash_actCaMKII_minus_PSD_slash_CaMKII_sbo_10_sbc__1: AMPAR_memb_slash_A845_star__B831_star_ [geometry_sbo_1_sbc_] + CaMKII_slash_actCaMKII_minus_PSD [geometry_sbo_1_sbc_] <=> CaMKII_slash_actCaMKII_minus_PSD_slash_CaMKII_sbo_10_sbc__slash_CaMKII_sbo_10_sbc__cplx [geometry_sbo_1_sbc_]
   rate = k1 * AMPAR_memb_slash_A845_star__B831_star_ * CaMKII_slash_actCaMKII_minus_PSD - k2 * CaMKII_slash_actCaMKII_minus_PSD_slash_CaMKII_sbo_10_sbc__slash_CaMKII_sbo_10_sbc__cplx
   with k1 = 2.77776e-19 litre^2 10^-6 mole^-1 second^-1, k2 = 2e-17 litre second^-1
91. CaMKII_slash_actCaMKII_minus_PSD_slash_CaMKII_sbo_10_sbc__2: CaMKII_slash_actCaMKII_minus_PSD_slash_CaMKII_sbo_10_sbc__slash_CaMKII_sbo_10_sbc__cplx [geometry_sbo_1_sbc_] => AMPAR_memb_slash_A831_star_845_star__B831_star_ [geometry_sbo_1_sbc_] + CaMKII_slash_actCaMKII_minus_PSD [geometry_sbo_1_sbc_]
   rate = k3 * CaMKII_slash_actCaMKII_minus_PSD_slash_CaMKII_sbo_10_sbc__slash_CaMKII_sbo_10_sbc__cplx
   with k3 = 5e-18 litre second^-1
92. CaMKII_slash_actCaMKII_minus_PSD_slash_CaMKII_sbo_11_sbc__1: AMPAR_memb_slash_A_B831_star_ [geometry_sbo_1_sbc_] + CaMKII_slash_actCaMKII_minus_PSD [geometry_sbo_1_sbc_] <=> CaMKII_slash_actCaMKII_minus_PSD_slash_CaMKII_sbo_11_sbc__slash_CaMKII_sbo_11_sbc__cplx [geometry_sbo_1_sbc_]
   rate = k1 * AMPAR_memb_slash_A_B831_star_ * CaMKII_slash_actCaMKII_minus_PSD - k2 * CaMKII_slash_actCaMKII_minus_PSD_slash_CaMKII_sbo_11_sbc__slash_CaMKII_sbo_11_sbc__cplx
   with k1 = 2.77776e-19 litre^2 10^-6 mole^-1 second^-1, k2 = 2e-17 litre second^-1
93. CaMKII_slash_actCaMKII_minus_PSD_slash_CaMKII_sbo_11_sbc__2: CaMKII_slash_actCaMKII_minus_PSD_slash_CaMKII_sbo_11_sbc__slash_CaMKII_sbo_11_sbc__cplx [geometry_sbo_1_sbc_] => AMPAR_memb_slash_A831_star__B831_star_ [geometry_sbo_1_sbc_] + CaMKII_slash_actCaMKII_minus_PSD [geometry_sbo_1_sbc_]
   rate = k3 * CaMKII_slash_actCaMKII_minus_PSD_slash_CaMKII_sbo_11_sbc__slash_CaMKII_sbo_11_sbc__cplx
   with k3 = 5e-18 litre second^-1
94. CaMKII_slash_actCaMKII_minus_PSD_slash_CaMKII_sbo_12_sbc__1: AMPAR_memb_slash_A831_star_845_star__B845_star_ [geometry_sbo_1_sbc_] + CaMKII_slash_actCaMKII_minus_PSD [geometry_sbo_1_sbc_] <=> CaMKII_slash_actCaMKII_minus_PSD_slash_CaMKII_sbo_12_sbc__slash_CaMKII_sbo_12_sbc__cplx [geometry_sbo_1_sbc_]
   rate = k1 * AMPAR_memb_slash_A831_star_845_star__B845_star_ * CaMKII_slash_actCaMKII_minus_PSD - k2 * CaMKII_slash_actCaMKII_minus_PSD_slash_CaMKII_sbo_12_sbc__slash_CaMKII_sbo_12_sbc__cplx
   with k1 = 2.77776e-19 litre^2 10^-6 mole^-1 second^-1, k2 = 2e-17 litre second^-1
95. CaMKII_slash_actCaMKII_minus_PSD_slash_CaMKII_sbo_12_sbc__2: CaMKII_slash_actCaMKII_minus_PSD_slash_CaMKII_sbo_12_sbc__slash_CaMKII_sbo_12_sbc__cplx [geometry_sbo_1_sbc_] => AMPAR_memb_slash_A835_star_845_star__B835_star_845_star_ [geometry_sbo_1_sbc_] + CaMKII_slash_actCaMKII_minus_PSD [geometry_sbo_1_sbc_]
   rate = k3 * CaMKII_slash_actCaMKII_minus_PSD_slash_CaMKII_sbo_12_sbc__slash_CaMKII_sbo_12_sbc__cplx
   with k3 = 5e-18 litre second^-1
96. CaMKII_slash_actCaMKII_minus_PSD_slash_CaMKII_sbo_13_sbc__1: AMPAR_memb_slash_A831_star__B845_star_ [geometry_sbo_1_sbc_] + CaMKII_slash_actCaMKII_minus_PSD [geometry_sbo_1_sbc_] <=> CaMKII_slash_actCaMKII_minus_PSD_slash_CaMKII_sbo_13_sbc__slash_CaMKII_sbo_13_sbc__cplx [geometry_sbo_1_sbc_]
   rate = k1 * AMPAR_memb_slash_A831_star__B845_star_ * CaMKII_slash_actCaMKII_minus_PSD - k2 * CaMKII_slash_actCaMKII_minus_PSD_slash_CaMKII_sbo_13_sbc__slash_CaMKII_sbo_13_sbc__cplx
   with k1 = 2.77776e-19 litre^2 10^-6 mole^-1 second^-1, k2 = 2e-17 litre second^-1
97. CaMKII_slash_actCaMKII_minus_PSD_slash_CaMKII_sbo_13_sbc__2: CaMKII_slash_actCaMKII_minus_PSD_slash_CaMKII_sbo_13_sbc__slash_CaMKII_sbo_13_sbc__cplx [geometry_sbo_1_sbc_] => AMPAR_memb_slash_A831_star__B831_star_845_star_ [geometry_sbo_1_sbc_] + CaMKII_slash_actCaMKII_minus_PSD [geometry_sbo_1_sbc_]
   rate = k3 * CaMKII_slash_actCaMKII_minus_PSD_slash_CaMKII_sbo_13_sbc__slash_CaMKII_sbo_13_sbc__cplx
   with k3 = 5e-18 litre second^-1
98. CaMKII_slash_actCaMKII_minus_PSD_slash_CaMKII_sbo_14_sbc__1: AMPAR_memb_slash_A831_star_845_star__B [geometry_sbo_1_sbc_] + CaMKII_slash_actCaMKII_minus_PSD [geometry_sbo_1_sbc_] <=> CaMKII_slash_actCaMKII_minus_PSD_slash_CaMKII_sbo_14_sbc__slash_CaMKII_sbo_14_sbc__cplx [geometry_sbo_1_sbc_]
   rate = k1 * AMPAR_memb_slash_A831_star_845_star__B * CaMKII_slash_actCaMKII_minus_PSD - k2 * CaMKII_slash_actCaMKII_minus_PSD_slash_CaMKII_sbo_14_sbc__slash_CaMKII_sbo_14_sbc__cplx
   with k1 = 2.77776e-19 litre^2 10^-6 mole^-1 second^-1, k2 = 2e-17 litre second^-1
99. CaMKII_slash_actCaMKII_minus_PSD_slash_CaMKII_sbo_14_sbc__2: CaMKII_slash_actCaMKII_minus_PSD_slash_CaMKII_sbo_14_sbc__slash_CaMKII_sbo_14_sbc__cplx [geometry_sbo_1_sbc_] => AMPAR_memb_slash_A831_star_845_star__B831_star_ [geometry_sbo_1_sbc_] + CaMKII_slash_actCaMKII_minus_PSD [geometry_sbo_1_sbc_]
   rate = k3 * CaMKII_slash_actCaMKII_minus_PSD_slash_CaMKII_sbo_14_sbc__slash_CaMKII_sbo_14_sbc__cplx
   with k3 = 5e-18 litre second^-1
100. CaMKII_slash_actCaMKII_minus_PSD_slash_CaMKII_sbo_15_sbc__1: AMPAR_memb_slash_A831_star__B [geometry_sbo_1_sbc_] + CaMKII_slash_actCaMKII_minus_PSD [geometry_sbo_1_sbc_] <=> CaMKII_slash_actCaMKII_minus_PSD_slash_CaMKII_sbo_15_sbc__slash_CaMKII_sbo_15_sbc__cplx [geometry_sbo_1_sbc_]
   rate = k1 * AMPAR_memb_slash_A831_star__B * CaMKII_slash_actCaMKII_minus_PSD - k2 * CaMKII_slash_actCaMKII_minus_PSD_slash_CaMKII_sbo_15_sbc__slash_CaMKII_sbo_15_sbc__cplx
   with k1 = 2.77776e-19 litre^2 10^-6 mole^-1 second^-1, k2 = 2e-17 litre second^-1
101. CaMKII_slash_actCaMKII_minus_PSD_slash_CaMKII_sbo_15_sbc__2: CaMKII_slash_actCaMKII_minus_PSD_slash_CaMKII_sbo_15_sbc__slash_CaMKII_sbo_15_sbc__cplx [geometry_sbo_1_sbc_] => AMPAR_memb_slash_A831_star__B831_star_ [geometry_sbo_1_sbc_] + CaMKII_slash_actCaMKII_minus_PSD [geometry_sbo_1_sbc_]
   rate = k3 * CaMKII_slash_actCaMKII_minus_PSD_slash_CaMKII_sbo_15_sbc__slash_CaMKII_sbo_15_sbc__cplx
   with k3 = 5e-18 litre second^-1
102. CaMKII_slash_tot_minus_CaM_minus_CaMKII_minus_PSD_slash_CaM_minus_act_minus_305_minus_PSD_1: CaMKII_slash_CaMKII_minus_thr286_minus_PSD [geometry_sbo_1_sbc_] + CaMKII_slash_tot_minus_CaM_minus_CaMKII_minus_PSD [geometry_sbo_1_sbc_] <=> CaMKII_slash_tot_minus_CaM_minus_CaMKII_minus_PSD_slash_CaM_minus_act_minus_305_minus_PSD_slash_CaM_minus_act_minus_305_minus_PSD_cplx [geometry_sbo_1_sbc_]
   rate = k1 * CaMKII_slash_CaMKII_minus_thr286_minus_PSD * CaMKII_slash_tot_minus_CaM_minus_CaMKII_minus_PSD - k2 * CaMKII_slash_tot_minus_CaM_minus_CaMKII_minus_PSD_slash_CaM_minus_act_minus_305_minus_PSD_slash_CaM_minus_act_minus_305_minus_PSD_cplx
   with k1 = 3.69594e-18 litre^2 10^-6 mole^-1 second^-1, k2 = 2.4e-16 litre second^-1
103. CaMKII_slash_tot_minus_CaM_minus_CaMKII_minus_PSD_slash_CaM_minus_act_minus_305_minus_PSD_2: CaMKII_slash_tot_minus_CaM_minus_CaMKII_minus_PSD_slash_CaM_minus_act_minus_305_minus_PSD_slash_CaM_minus_act_minus_305_minus_PSD_cplx [geometry_sbo_1_sbc_] => CaMKII_slash_CaMKII_star__star__star__minus_PSD [geometry_sbo_1_sbc_] + CaMKII_slash_tot_minus_CaM_minus_CaMKII_minus_PSD [geometry_sbo_1_sbc_]
   rate = k3 * CaMKII_slash_tot_minus_CaM_minus_CaMKII_minus_PSD_slash_CaM_minus_act_minus_305_minus_PSD_slash_CaM_minus_act_minus_305_minus_PSD_cplx
   with k3 = 6e-17 litre second^-1
104. CaMKII_slash_tot_minus_CaM_minus_CaMKII_minus_PSD_slash_CaM_minus_act_minus_286_minus_PSD_1: CaMKII_slash_CaMKII_minus_CaM_minus_PSD [geometry_sbo_1_sbc_] + CaMKII_slash_tot_minus_CaM_minus_CaMKII_minus_PSD [geometry_sbo_1_sbc_] <=> CaMKII_slash_tot_minus_CaM_minus_CaMKII_minus_PSD_slash_CaM_minus_act_minus_286_minus_PSD_slash_CaM_minus_act_minus_286_minus_PSD_cplx [geometry_sbo_1_sbc_]
   rate = k1 * CaMKII_slash_CaMKII_minus_CaM_minus_PSD * CaMKII_slash_tot_minus_CaM_minus_CaMKII_minus_PSD - k2 * CaMKII_slash_tot_minus_CaM_minus_CaMKII_minus_PSD_slash_CaM_minus_act_minus_286_minus_PSD_slash_CaM_minus_act_minus_286_minus_PSD_cplx
   with k1 = 3.07998e-19 litre^2 10^-6 mole^-1 second^-1, k2 = 2e-17 litre second^-1
105. CaMKII_slash_tot_minus_CaM_minus_CaMKII_minus_PSD_slash_CaM_minus_act_minus_286_minus_PSD_2: CaMKII_slash_tot_minus_CaM_minus_CaMKII_minus_PSD_slash_CaM_minus_act_minus_286_minus_PSD_slash_CaM_minus_act_minus_286_minus_PSD_cplx [geometry_sbo_1_sbc_] => CaMKII_slash_CaMKII_minus_thr286_minus_CaM_minus_PSD [geometry_sbo_1_sbc_] + CaMKII_slash_tot_minus_CaM_minus_CaMKII_minus_PSD [geometry_sbo_1_sbc_]
   rate = k3 * CaMKII_slash_tot_minus_CaM_minus_CaMKII_minus_PSD_slash_CaM_minus_act_minus_286_minus_PSD_slash_CaM_minus_act_minus_286_minus_PSD_cplx
   with k3 = 5e-18 litre second^-1
106. PP1_slash_PP2A_slash_PP2A_minus_dephosph_minus_I1_1: PP1_slash_I1_star_ [geometry] + PP1_slash_PP2A [geometry] <=> PP1_slash_PP2A_slash_PP2A_minus_dephosph_minus_I1_slash_PP2A_minus_dephosph_minus_I1_cplx [geometry]
   rate = k1 * PP1_slash_I1_star_ * PP1_slash_PP2A - k2 * PP1_slash_PP2A_slash_PP2A_minus_dephosph_minus_I1_slash_PP2A_minus_dephosph_minus_I1_cplx
   with k1 = 5.81256e-17 litre^2 10^-6 mole^-1 second^-1, k2 = 7.50006e-16 litre second^-1
   PP2A does most of the dephosph of I1 at basal Ca levels. See the review by Cohen in Ann Rev Biochem 1989. For now, lets halve Km. k1 was 3.3e-6, now 6.6e-6
107. PP1_slash_PP2A_slash_PP2A_minus_dephosph_minus_I1_2: PP1_slash_PP2A_slash_PP2A_minus_dephosph_minus_I1_slash_PP2A_minus_dephosph_minus_I1_cplx [geometry] => PP1_slash_I1 [geometry] + PP1_slash_PP2A [geometry]
   rate = k3 * PP1_slash_PP2A_slash_PP2A_minus_dephosph_minus_I1_slash_PP2A_minus_dephosph_minus_I1_cplx
   with k3 = 1.8e-16 litre second^-1
108. PP1_slash_PP2A_slash_PP2A_minus_dephosph_minus_PP1_minus_I_star__1: PP1_slash_PP1_minus_I1_star_ [geometry] + PP1_slash_PP2A [geometry] <=> PP1_slash_PP2A_slash_PP2A_minus_dephosph_minus_PP1_minus_I_star__slash_PP2A_minus_dephosph_minus_PP1_minus_I_star__cplx [geometry]
   rate = k1 * PP1_slash_PP1_minus_I1_star_ * PP1_slash_PP2A - k2 * PP1_slash_PP2A_slash_PP2A_minus_dephosph_minus_PP1_minus_I_star__slash_PP2A_minus_dephosph_minus_PP1_minus_I_star__cplx
   with k1 = 5.81256e-17 litre^2 10^-6 mole^-1 second^-1, k2 = 7.50006e-16 litre second^-1
   k1 changed from 3.3e-6 to 6.6e-6
109. PP1_slash_PP2A_slash_PP2A_minus_dephosph_minus_PP1_minus_I_star__2: PP1_slash_PP2A_slash_PP2A_minus_dephosph_minus_PP1_minus_I_star__slash_PP2A_minus_dephosph_minus_PP1_minus_I_star__cplx [geometry] => PP1_slash_PP1_minus_I1 [geometry] + PP1_slash_PP2A [geometry]
   rate = k3 * PP1_slash_PP2A_slash_PP2A_minus_dephosph_minus_PP1_minus_I_star__slash_PP2A_minus_dephosph_minus_PP1_minus_I_star__cplx
   with k3 = 1.8e-16 litre second^-1
110. PP1_slash_PP2A_slash_PP2A_minus_dephosph_minus_I1_PSD_1: PP1_PSD_slash_I1_star_ [geometry_sbo_1_sbc_] + PP1_slash_PP2A [geometry] <=> PP1_slash_PP2A_slash_PP2A_minus_dephosph_minus_I1_PSD_slash_PP2A_minus_dephosph_minus_I1_PSD_cplx [geometry]
   rate = k1 * PP1_PSD_slash_I1_star_ * PP1_slash_PP2A - k2 * PP1_slash_PP2A_slash_PP2A_minus_dephosph_minus_I1_PSD_slash_PP2A_minus_dephosph_minus_I1_PSD_cplx
   with k1 = 6.4584e-18 litre^2 10^-6 mole^-1 second^-1, k2 = 7.50006e-16 litre second^-1
   PP2A does most of the dephosph of I1 at basal Ca levels. See the review by Cohen in Ann Rev Biochem 1989. For now, lets halve Km. k1 was 3.3e-6, now 6.6e-6
111. PP1_slash_PP2A_slash_PP2A_minus_dephosph_minus_I1_PSD_2: PP1_slash_PP2A_slash_PP2A_minus_dephosph_minus_I1_PSD_slash_PP2A_minus_dephosph_minus_I1_PSD_cplx [geometry] => PP1_PSD_slash_I1 [geometry_sbo_1_sbc_] + PP1_slash_PP2A [geometry]
   rate = k3 * PP1_slash_PP2A_slash_PP2A_minus_dephosph_minus_I1_PSD_slash_PP2A_minus_dephosph_minus_I1_PSD_cplx
   with k3 = 1.8e-16 litre second^-1
112. PP1_slash_PP2A_slash_PP2A_minus_dephosph_minus_PP1_minus_I_star__PSD_1: PP1_PSD_slash_PP1_minus_I1_star_ [geometry_sbo_1_sbc_] + PP1_slash_PP2A [geometry] <=> PP1_slash_PP2A_slash_PP2A_minus_dephosph_minus_PP1_minus_I_star__PSD_slash_PP2A_minus_dephosph_minus_PP1_minus_I_star__PSD_cplx [geometry]
   rate = k1 * PP1_PSD_slash_PP1_minus_I1_star_ * PP1_slash_PP2A - k2 * PP1_slash_PP2A_slash_PP2A_minus_dephosph_minus_PP1_minus_I_star__PSD_slash_PP2A_minus_dephosph_minus_PP1_minus_I_star__PSD_cplx
   with k1 = 6.4584e-18 litre^2 10^-6 mole^-1 second^-1, k2 = 7.50006e-16 litre second^-1
   k1 changed from 3.3e-6 to 6.6e-6
113. PP1_slash_PP2A_slash_PP2A_minus_dephosph_minus_PP1_minus_I_star__PSD_2: PP1_slash_PP2A_slash_PP2A_minus_dephosph_minus_PP1_minus_I_star__PSD_slash_PP2A_minus_dephosph_minus_PP1_minus_I_star__PSD_cplx [geometry] => PP1_PSD_slash_PP1_minus_I1 [geometry_sbo_1_sbc_] + PP1_slash_PP2A [geometry]
   rate = k3 * PP1_slash_PP2A_slash_PP2A_minus_dephosph_minus_PP1_minus_I_star__PSD_slash_PP2A_minus_dephosph_minus_PP1_minus_I_star__PSD_cplx
   with k3 = 1.8e-16 litre second^-1
114. PP1_slash_PP1_minus_active_slash_Deph_minus_thr286_1: CaMKII_slash_CaMKII_minus_thr286_star__minus_CaM [geometry] + PP1_slash_PP1_minus_active [geometry] <=> PP1_slash_PP1_minus_active_slash_Deph_minus_thr286_slash_Deph_minus_thr286_cplx [geometry]
   rate = k1 * CaMKII_slash_CaMKII_minus_thr286_star__minus_CaM * PP1_slash_PP1_minus_active - k2 * PP1_slash_PP1_minus_active_slash_Deph_minus_thr286_slash_Deph_minus_thr286_cplx
   with k1 = 2.20629e-16 litre^2 10^-6 mole^-1 second^-1, k2 = 9e-16 litre second^-1
115. PP1_slash_PP1_minus_active_slash_Deph_minus_thr286_2: PP1_slash_PP1_minus_active_slash_Deph_minus_thr286_slash_Deph_minus_thr286_cplx [geometry] => CaMKII_slash_CaMKII_minus_CaM [geometry] + PP1_slash_PP1_minus_active [geometry]
   rate = k3 * PP1_slash_PP1_minus_active_slash_Deph_minus_thr286_slash_Deph_minus_thr286_cplx
   with k3 = 2.25e-16 litre second^-1
116. PP1_slash_PP1_minus_active_slash_Deph_minus_thr286b_1: CaMKII_slash_CaMKII_minus_thr286 [geometry] + PP1_slash_PP1_minus_active [geometry] <=> PP1_slash_PP1_minus_active_slash_Deph_minus_thr286b_slash_Deph_minus_thr286b_cplx [geometry]
   rate = k1 * CaMKII_slash_CaMKII_minus_thr286 * PP1_slash_PP1_minus_active - k2 * PP1_slash_PP1_minus_active_slash_Deph_minus_thr286b_slash_Deph_minus_thr286b_cplx
   with k1 = 2.20629e-16 litre^2 10^-6 mole^-1 second^-1, k2 = 9e-16 litre second^-1
117. PP1_slash_PP1_minus_active_slash_Deph_minus_thr286b_2: PP1_slash_PP1_minus_active_slash_Deph_minus_thr286b_slash_Deph_minus_thr286b_cplx [geometry] => CaMKII_slash_CaMKII [geometry] + PP1_slash_PP1_minus_active [geometry]
   rate = k3 * PP1_slash_PP1_minus_active_slash_Deph_minus_thr286b_slash_Deph_minus_thr286b_cplx
   with k3 = 2.25e-16 litre second^-1
118. PP1_slash_PP1_minus_active_slash_Deph_minus_thr305_1: CaMKII_slash_CaMKII_star__star__star_ [geometry] + PP1_slash_PP1_minus_active [geometry] <=> PP1_slash_PP1_minus_active_slash_Deph_minus_thr305_slash_Deph_minus_thr305_cplx [geometry]
   rate = k1 * CaMKII_slash_CaMKII_star__star__star_ * PP1_slash_PP1_minus_active - k2 * PP1_slash_PP1_minus_active_slash_Deph_minus_thr305_slash_Deph_minus_thr305_cplx
   with k1 = 2.20629e-16 litre^2 10^-6 mole^-1 second^-1, k2 = 9e-16 litre second^-1
119. PP1_slash_PP1_minus_active_slash_Deph_minus_thr305_2: PP1_slash_PP1_minus_active_slash_Deph_minus_thr305_slash_Deph_minus_thr305_cplx [geometry] => CaMKII_slash_CaMKII_minus_thr286 [geometry] + PP1_slash_PP1_minus_active [geometry]
   rate = k3 * PP1_slash_PP1_minus_active_slash_Deph_minus_thr305_slash_Deph_minus_thr305_cplx
   with k3 = 2.25e-16 litre second^-1
120. PP1_slash_PP1_minus_active_slash_Deph_minus_thr286c_1: CaMKII_slash_CaMKII_star__star__star_ [geometry] + PP1_slash_PP1_minus_active [geometry] <=> PP1_slash_PP1_minus_active_slash_Deph_minus_thr286c_slash_Deph_minus_thr286c_cplx [geometry]
   rate = k1 * CaMKII_slash_CaMKII_star__star__star_ * PP1_slash_PP1_minus_active - k2 * PP1_slash_PP1_minus_active_slash_Deph_minus_thr286c_slash_Deph_minus_thr286c_cplx
   with k1 = 2.20629e-16 litre^2 10^-6 mole^-1 second^-1, k2 = 9e-16 litre second^-1
121. PP1_slash_PP1_minus_active_slash_Deph_minus_thr286c_2: PP1_slash_PP1_minus_active_slash_Deph_minus_thr286c_slash_Deph_minus_thr286c_cplx [geometry] => CaMKII_slash_CaMK_minus_thr305 [geometry] + PP1_slash_PP1_minus_active [geometry]
   rate = k3 * PP1_slash_PP1_minus_active_slash_Deph_minus_thr286c_slash_Deph_minus_thr286c_cplx
   with k3 = 2.25e-16 litre second^-1
122. PP1_slash_PP1_minus_active_slash_Deph_minus_thr305a_1: CaMKII_slash_CaMK_minus_thr305 [geometry] + PP1_slash_PP1_minus_active [geometry] <=> PP1_slash_PP1_minus_active_slash_Deph_minus_thr305a_slash_Deph_minus_thr305a_cplx [geometry]
   rate = k1 * CaMKII_slash_CaMK_minus_thr305 * PP1_slash_PP1_minus_active - k2 * PP1_slash_PP1_minus_active_slash_Deph_minus_thr305a_slash_Deph_minus_thr305a_cplx
   with k1 = 2.20629e-16 litre^2 10^-6 mole^-1 second^-1, k2 = 9e-16 litre second^-1
123. PP1_slash_PP1_minus_active_slash_Deph_minus_thr305a_2: PP1_slash_PP1_minus_active_slash_Deph_minus_thr305a_slash_Deph_minus_thr305a_cplx [geometry] => CaMKII_slash_CaMKII [geometry] + PP1_slash_PP1_minus_active [geometry]
   rate = k3 * PP1_slash_PP1_minus_active_slash_Deph_minus_thr305a_slash_Deph_minus_thr305a_cplx
   with k3 = 2.25e-16 litre second^-1
124. PP2B_slash_CaNAB_minus_Ca4_slash_dephosph_inhib1_noCaM_1: PP1_slash_I1_star_ [geometry] + PP2B_slash_CaNAB_minus_Ca4 [geometry] <=> PP2B_slash_CaNAB_minus_Ca4_slash_dephosph_inhib1_noCaM_slash_dephosph_inhib1_noCaM_cplx [geometry]
   rate = k1 * PP1_slash_I1_star_ * PP2B_slash_CaNAB_minus_Ca4 - k2 * PP2B_slash_CaNAB_minus_Ca4_slash_dephosph_inhib1_noCaM_slash_dephosph_inhib1_noCaM_cplx
   with k1 = 3.07798e-18 litre^2 10^-6 mole^-1 second^-1, k2 = 1.224e-17 litre second^-1
   The rates here are so slow I do not know if we should even bother with this enz reacn. These numbers are from Liu and Storm. Other refs suggest that the Km stays the same but the Vmax goes to 10% of the CaM stim levels. Prev: k1=2.2e-9, k2 = 0.0052, k3 = 0.0013 New : k1=5.7e-8, k2=.136, k3=.034
125. PP2B_slash_CaNAB_minus_Ca4_slash_dephosph_inhib1_noCaM_2: PP2B_slash_CaNAB_minus_Ca4_slash_dephosph_inhib1_noCaM_slash_dephosph_inhib1_noCaM_cplx [geometry] => PP1_slash_I1 [geometry] + PP2B_slash_CaNAB_minus_Ca4 [geometry]
   rate = k3 * PP2B_slash_CaNAB_minus_Ca4_slash_dephosph_inhib1_noCaM_slash_dephosph_inhib1_noCaM_cplx
   with k3 = 3.06e-18 litre second^-1
126. PP2B_slash_CaNAB_minus_Ca4_slash_dephosph_inhib1_noCaM_PSD_1: PP1_PSD_slash_I1_star_ [geometry_sbo_1_sbc_] + PP2B_slash_CaNAB_minus_Ca4 [geometry] <=> PP2B_slash_CaNAB_minus_Ca4_slash_dephosph_inhib1_noCaM_PSD_slash_dephosph_inhib1_noCaM_PSD_cplx [geometry]
   rate = k1 * PP1_PSD_slash_I1_star_ * PP2B_slash_CaNAB_minus_Ca4 - k2 * PP2B_slash_CaNAB_minus_Ca4_slash_dephosph_inhib1_noCaM_PSD_slash_dephosph_inhib1_noCaM_PSD_cplx
   with k1 = 3.42004e-19 litre^2 10^-6 mole^-1 second^-1, k2 = 1.224e-17 litre second^-1
   The rates here are so slow I do not know if we should even bother with this enz reacn. These numbers are from Liu and Storm. Other refs suggest that the Km stays the same but the Vmax goes to 10% of the CaM stim levels. Prev: k1=2.2e-9, k2 = 0.0052, k3 = 0.0013 New : k1=5.7e-8, k2=.136, k3=.034
127. PP2B_slash_CaNAB_minus_Ca4_slash_dephosph_inhib1_noCaM_PSD_2: PP2B_slash_CaNAB_minus_Ca4_slash_dephosph_inhib1_noCaM_PSD_slash_dephosph_inhib1_noCaM_PSD_cplx [geometry] => PP1_PSD_slash_I1 [geometry_sbo_1_sbc_] + PP2B_slash_CaNAB_minus_Ca4 [geometry]
   rate = k3 * PP2B_slash_CaNAB_minus_Ca4_slash_dephosph_inhib1_noCaM_PSD_slash_dephosph_inhib1_noCaM_PSD_cplx
   with k3 = 3.06e-18 litre second^-1
128. PP2B_slash_CaM_Ca_n_minus_CaNAB_slash_dephosph_neurogranin_1: CaM_slash_neurogranin_star_ [geometry] + PP2B_slash_CaM_Ca_n_minus_CaNAB [geometry] <=> PP2B_slash_CaM_Ca_n_minus_CaNAB_slash_dephosph_neurogranin_slash_dephosph_neurogranin_cplx [geometry]
   rate = k1 * CaM_slash_neurogranin_star_ * PP2B_slash_CaM_Ca_n_minus_CaNAB - k2 * PP2B_slash_CaM_Ca_n_minus_CaNAB_slash_dephosph_neurogranin_slash_dephosph_neurogranin_cplx
   with k1 = 3.00241e-17 litre^2 10^-6 mole^-1 second^-1, k2 = 2.403e-16 litre second^-1
   From Seki et al ABB 316(2):673-679
129. PP2B_slash_CaM_Ca_n_minus_CaNAB_slash_dephosph_neurogranin_2: PP2B_slash_CaM_Ca_n_minus_CaNAB_slash_dephosph_neurogranin_slash_dephosph_neurogranin_cplx [geometry] => CaM_slash_neurogranin [geometry] + PP2B_slash_CaM_Ca_n_minus_CaNAB [geometry]
   rate = k3 * PP2B_slash_CaM_Ca_n_minus_CaNAB_slash_dephosph_neurogranin_slash_dephosph_neurogranin_cplx
   with k3 = 6.03e-17 litre second^-1
130. PP2B_slash_CaM_Ca_n_minus_CaNAB_slash_dephosph_inhib1_1: PP1_slash_I1_star_ [geometry] + PP2B_slash_CaM_Ca_n_minus_CaNAB [geometry] <=> PP2B_slash_CaM_Ca_n_minus_CaNAB_slash_dephosph_inhib1_slash_dephosph_inhib1_cplx [geometry]
   rate = k1 * PP1_slash_I1_star_ * PP2B_slash_CaM_Ca_n_minus_CaNAB - k2 * PP2B_slash_CaM_Ca_n_minus_CaNAB_slash_dephosph_inhib1_slash_dephosph_inhib1_cplx
   with k1 = 3.07798e-17 litre^2 10^-6 mole^-1 second^-1, k2 = 1.224e-16 litre second^-1